scube1 (ZFIN:ZDB-GENE-050302-78)
Organism: Danio rerio
Type: Gene Ontology causal activity model

Annotated activities:
- scube1 acts causally upstream of or within smoothened signaling pathway [genetic interaction: PMID 22609552]
- scube1 acts causally upstream of or within primitive hemopoiesis [mutant phenotype: PMID 23271740]
- scube1 acts causally upstream of or within muscle cell development [genetic interaction: PMID 22609552]
- scube1 acts causally upstream of or within BMP signaling pathway [direct assay: PMID 26699903]
Other statements:
- scube1 (located in plasma membrane) [direct assay: PMID 26699903]